Reaction: Glucomannan (MNXM1108025) + H2O (WATER) = hydrolyzed Glucomannan (MNXM167946)
Not balanced or not checked.

The same reaction in each source database:
- SABIO-RK: H2O + Glucomannan = hydrolyzed Glucomannan

Names: mannan endo-1,4-beta-mannosidase
EC numbers: 3.2.1.78 (mannan endo-1,4-beta-mannosidase)
Source identifiers: SABIO-RK 13475
MetaNetX MNXR132062
